# (S)-1-phenylethanol dehydrogenase
EC 1.1.1.311
Class: Oxidoreductases > Acting on the CH-OH group of donors > With NAD+ or NADP+ as acceptor
Systematic name: (S)-1-phenylethanol:NAD+ oxidoreductase
Also called: PED

[Reaction]
* (S)-1-phenylethanol + NAD+ = acetophenone + NADH + H+

[Reactions in KEGG]
* (S)-1-Phenylethanol + NAD+ <=> Acetophenone + NADH + H+ (R05352)

[Substrates]
* (S)-1-phenylethanol; NAD+

[Products]
* acetophenone; NADH; H+

[Pathways]
* Ethylbenzene degradation (map00642)
* Microbial metabolism in diverse environments (map01120)

[Comment]
* The enzyme is involved in degradation of ethylbenzene.

[Orthologs]
* (S)-1-phenylethanol dehydrogenase (ped, K14746)

[History]
* EC 1.1.1.311 created 2011

[References]
* Kniemeyer O and Heider J. (S)-1-phenylethanol dehydrogenase of Azoarcus sp. strain EbN1, an enzyme of anaerobic ethylbenzene catabolism. Arch Microbiol 176:129-35 (2001) PMID:11479712
* Hoffken HW et al. Crystal structure and enzyme kinetics of the (S)-specific 1-phenylethanol dehydrogenase of the denitrifying bacterium strain EbN1. Biochemistry 45:82-93 (2006) PMID:16388583
